# FAD-AMP lyase (cyclizing)
EC 4.6.1.15
Class: Lyases > Phosphorus-oxygen lyases > Phosphorus-oxygen lyases (only sub-subclass identified to date)
Systematic name: FAD AMP-lyase (riboflavin-cyclic-4',5'-phosphate-forming)
Also called: FMN cyclase; FAD AMP-lyase (cyclic-FMN-forming)

Reaction
  FAD = AMP + riboflavin cyclic-4',5'-phosphate

Reactions in KEGG
  FAD <=> AMP + Riboflavin cyclic-4',5'-phosphate (R07636)

Substrates
  FAD

Products
  AMP; riboflavin cyclic-4',5'-phosphate

Comment
  Requires Mn2+ or Co2+. While FAD was the best substrate tested [2], the enzyme also splits ribonucleoside diphosphate-X compounds in which X is an acyclic or cyclic monosaccharide or derivative bearing an X-OH group that is able to attack internally the proximal phosphorus with the geometry necessary to form a P=X product; either a five-atom monocyclic phosphodiester or a cis-bicyclic phosphodiester-pyranose fusion. The reaction is strongly inhibited by ADP or ATP but is unaffected by the presence of the product, cFMN.

Orthologs
  triose/dihydroxyacetone kinase / FAD-AMP lyase (cyclizing) (DAK, TKFC, K00863): human TKFC; budding yeast DAK2, DAK1; Arabidopsis AT1G48430

History
  EC 4.6.1.15 created 2002

References
  Fraiz FJ et al. Enzymic formation of riboflavin 4',5'-cyclic phosphate from FAD: evidence for a specific low-Km FMN cyclase in rat liver1. Biochem J 330 ( Pt 2):881-8 (1998) PMID:9480905
  Cabezas A et al. Purification, characterization, and substrate and inhibitor structure-activity studies of rat liver FAD-AMP lyase (cyclizing): preference for FAD and specificity for splitting ribonucleoside diphosphate-X into ribonucleotide and a five-atom cyclic phosphodiester of X, either a monocyclic compound or a cis-bicyclic phosphodiester-pyranose fusion. Biochemistry 40:13710-22 (2001) PMID:11695920
